RME3 (SGD:S000144910)
Organism: Saccharomyces cerevisiae S288C
Type: Gene Ontology causal activity model

Annotated activities:
- RME3 acts in negative regulation of gene expression [direct assay: PMID 21300780]